hsa-miR-149-5p
Homo sapiens, DIANA-TarBase

Experimentally supported targets (123):
- HEG1 (heart development protein with EGF like domains 1)
- AFF4 (ALF transcription elongation factor 4)
- CBX5 (chromobox 5)
- LRP1 (LDL receptor related protein 1)
- RBM14 (RNA binding motif protein 14)
- TUBA1B (tubulin alpha 1b)
- CNN3 (calponin 3)
- ILF2 (interleukin enhancer binding factor 2)
- RPL15 (ribosomal protein L15)
- PLS3 (plastin 3)
- FASTKD4 (FASTK mitochondrial RNA regulator 4)
- ZNF346 (zinc finger protein 346)
- RPL5 (ribosomal protein L5)
- AHR (aryl hydrocarbon receptor)
- TLN1 (talin 1)
- ATP5F1A (ATP synthase F1 subunit alpha)
- ANKRD11 (ankyrin repeat domain 11)
- COPG1 (coat protein complex I subunit gamma 1)
- PDP1 (pyruvate dehydrogenase phosphatase catalytic subunit 1)
- EIF3C (eukaryotic translation initiation factor 3 subunit C)
- CLASP1 (cytoplasmic linker associated protein 1)
- DAB2 (DAB adaptor protein 2)
- IFI30 (IFI30 lysosomal thiol reductase)
- POLD3 (DNA polymerase delta 3, accessory subunit)
- ZNF621 (zinc finger protein 621)
- PALM2AKAP2 (PALM2 and AKAP2 fusion)
- OSBPL8 (oxysterol binding protein like 8)
- UAP1 (UDP-N-acetylglucosamine pyrophosphorylase 1)
- HNRNPR (heterogeneous nuclear ribonucleoprotein R)
- BCL6 (BCL6 transcription repressor)
- APPL2 (adaptor protein, phosphotyrosine interacting with PH domain and leucine zipper 2)
- PLPP3 (phospholipid phosphatase 3)
- BLTP2 (bridge-like lipid transfer protein family member 2)
- ACKR3 (atypical chemokine receptor 3)
- CIAO1 (cytosolic iron-sulfur assembly component 1)
- WDR70 (WD repeat domain 70)
- SHMT2 (serine hydroxymethyltransferase 2)
- CKAP2L (cytoskeleton associated protein 2L)
- ITGB1 (integrin subunit beta 1)
- SPTAN1 (spectrin alpha, non-erythrocytic 1)
- SMC1A (structural maintenance of chromosomes 1A)
- NFE2L2 (NFE2 like bZIP transcription factor 2)
- ETS2 (ETS proto-oncogene 2, transcription factor)
- TNFSF15 (TNF superfamily member 15)
- PPFIA1 (PPFI scaffold protein A1)
- PRPF8 (pre-mRNA processing factor 8)
- MXD1 (MAX dimerization protein 1)
- MT-CO1 (mitochondrially encoded cytochrome c oxidase I)
- KIF23 (kinesin family member 23)
- ZSWIM6 (zinc finger SWIM-type containing 6)
- FBLN1 (fibulin 1)
- COL5A2 (collagen type V alpha 2 chain)
- PSMD2 (proteasome 26S subunit ubiquitin receptor, non-ATPase 2)
- SERF2 (small EDRK-rich factor 2)
- SREBF2 (sterol regulatory element binding transcription factor 2)
- ACLY (ATP citrate lyase)
- CENPB (centromere protein B)
- PITX1 (paired like homeodomain 1)
- PAF1 (PAF1 component of Paf1/RNA polymerase II complex)
- DAZAP1 (DAZ associated protein 1)
- WDR62 (WD repeat domain 62)
- CNOT11 (CCR4-NOT transcription complex subunit 11)
- FLNA (filamin A)
- LMNB2 (lamin B2)
- MARCKSL1 (MARCKS like 1)
- IL6 (interleukin 6)
- NFE2L1 (NFE2 like bZIP transcription factor 1)
- ASPH (aspartate beta-hydroxylase)
- GPC1 (glypican 1)
- PSMD8 (proteasome 26S subunit, non-ATPase 8)
- TKT (transketolase)
- E2F3 (E2F transcription factor 3)
- SKI (SKI proto-oncogene)
- SLC38A2 (solute carrier family 38 member 2)
- SPTBN1 (spectrin beta, non-erythrocytic 1)
- CSNK1E (casein kinase 1 epsilon)
- CLTC (clathrin heavy chain)
- EEF1B2 (eukaryotic translation elongation factor 1 beta 2)
- GJA1 (gap junction protein alpha 1)
- GNL2 (G protein nucleolar 2)
- CXCL5 (C-X-C motif chemokine ligand 5)
- TMEM69 (transmembrane protein 69)
- RNF11 (ring finger protein 11)
- AHNAK (AHNAK nucleoprotein)
- DDIT4 (DNA damage inducible transcript 4)
- YWHAE (tyrosine 3-monooxygenase/tryptophan 5-monooxygenase activation protein epsilon)
- RPLP0 (ribosomal protein lateral stalk subunit P0)
- HIVEP2 (HIVEP zinc finger 2)
- VEGFC (vascular endothelial growth factor C)
- GAPDH (glyceraldehyde-3-phosphate dehydrogenase)
- MAP1B (microtubule associated protein 1B)
- PRDX5 (peroxiredoxin 5)
- PIAS4 (protein inhibitor of activated STAT 4)
- EPS8 (EGFR pathway substrate 8, signaling adaptor)
- ZNF217 (zinc finger protein 217)
- TMED4 (transmembrane p24 trafficking protein 4)
- OXSR1 (oxidative stress responsive kinase 1)
- HUWE1 (HECT, UBA and WWE domain containing E3 ubiquitin protein ligase 1)
- PRRC2B (proline rich coiled-coil 2B)
- PRKDC (protein kinase, DNA-activated, catalytic subunit)
- DLGAP4 (DLG associated protein 4)
- FXR1 (FMR1 autosomal homolog 1)
- TRIP12 (thyroid hormone receptor interactor 12)
- RGMB (repulsive guidance molecule BMP co-receptor b)
- GUCD1 (guanylyl cyclase domain containing 1)
- SELENON (selenoprotein N)
- TFPI2 (tissue factor pathway inhibitor 2)
- PTPN12 (protein tyrosine phosphatase non-receptor type 12)
- SON (SON DNA and RNA binding protein)
- CCNB1 (cyclin B1)
- DDR2 (discoidin domain receptor tyrosine kinase 2)
- C14orf119 (chromosome 14 open reading frame 119)
- MED26 (mediator complex subunit 26)
- ZNF281 (zinc finger protein 281)
- GPR137 (G protein-coupled receptor 137)
- PHF3 (PHD finger protein 3)
- EHD2 (EH domain containing 2)
- CALM3 (calmodulin 3)
- P4HB (prolyl 4-hydroxylase subunit beta)
- PGK1 (phosphoglycerate kinase 1)
- DUSP6 (dual specificity phosphatase 6)
- SNRNP200 (small nuclear ribonucleoprotein U5 subunit 200)
- FGFR1 (fibroblast growth factor receptor 1)
